Ergosterol biosynthesis in Gibberella zeae (strain ATCC MYA-4620 / CBS 123657 / FGSC 9075 / NRRL 31084 / PH-1) (Wheat head blight fungus) (Fusarium graminearum) (part 2 of 2)

Class: Steroid metabolism

Member: Delta(7)-sterol 5(6)-desaturase ERG3A, gene ERG3A, UniProt I1RFM2, EC 1.14.19.20
  episterol + 2 Fe(II)-[cytochrome b5] + O2 + 2 H(+) => 5-dehydroepisterol + 2 Fe(III)-[cytochrome b5] + 2 H2O [RHEA:46560] PMID:23442154
  Location: Endoplasmic reticulum membrane; Multi-pass membrane protein
  Evidence for the pathway: curator inference (PMID:23442154)
Member: Delta(7)-sterol 5(6)-desaturase ERG3B, gene ERG3B, UniProt A0A0E0SNE8, EC 1.14.19.20
  episterol + 2 Fe(II)-[cytochrome b5] + O2 + 2 H(+) => 5-dehydroepisterol + 2 Fe(III)-[cytochrome b5] + 2 H2O [RHEA:46560] PMID:23442154
  Location: Endoplasmic reticulum membrane; Multi-pass membrane protein
  Evidence for the pathway: curator inference (PMID:23442154)
Member: Delta(24(24(1)))-sterol reductase, gene ERG4, UniProt I1RZZ3, EC 1.3.1.71
  ergosta-5,7,22,24(28)-tetraen-3beta-ol + NADPH + H(+) => ergosterol + NADP(+) [RHEA:18501] PMID:22947191
  Location: Endoplasmic reticulum membrane; Multi-pass membrane protein
  Function: Delta(24(24(1)))-sterol reductase; part of the third module of ergosterol biosynthesis pathway that includes the late steps of the pathway (PubMed:22947191). ERG4 catalyzes the last step of ergosterol biosynthesis by converting ergosta-5,7,22,24(28)-tetraen-3beta-ol into ergosterol (PubMed:22947191). The third module or late pathway involves the ergosterol synthesis itself through consecutive reactions that mainly occur in the endoplasmic reticulum (ER) membrane. Firstly, the squalene synthase ERG9 catalyzes the condensation of 2 farnesyl pyrophosphate moieties to form squalene, which is the precursor of all steroids. Squalene synthase is crucial for balancing the incorporation of farnesyl diphosphate (FPP) into sterol and nonsterol isoprene synthesis. Secondly, squalene is converted into lanosterol by the consecutive action of the squalene epoxidase ERG1 and the lanosterol synthase ERG7. Then, the delta(24)-sterol C-methyltransferase ERG6 methylates lanosterol at C-24 to produce eburicol. Eburicol is the substrate of the sterol 14-alpha demethylase encoded by CYP51A, CYP51B and CYP51C, to yield 4,4,24-trimethyl ergosta-8,14,24(28)-trienol. CYP51B encodes the enzyme primarily responsible for sterol 14-alpha-demethylation, and plays an essential role in ascospore formation. CYP51A encodes an additional sterol 14-alpha-demethylase, induced on ergosterol depletion and responsible for the intrinsic variation in azole sensitivity. The third CYP51 isoform, CYP51C, does not encode a sterol 14-alpha-demethylase, but is required for full virulence on host wheat ears. The C-14 reductase ERG24 then reduces the C14=C15 double bond which leads to 4,4-dimethylfecosterol. A sequence of further demethylations at C-4, involving the C-4 demethylation complex containing the C-4 methylsterol oxidases ERG25, the sterol-4-alpha-carboxylate 3-dehydrogenase ERG26 and the 3-keto-steroid reductase ERG27, leads to the production of fecosterol via 4-methylfecosterol. ERG28 has a role as a scaffold to help anchor ERG25, ERG26 and ERG27 to the endoplasmic reticulum. The C-8 sterol isomerase ERG2 then catalyzes the reaction which results in unsaturation at C-7 in the B ring of sterols and thus converts fecosterol to episterol. The sterol-C5-desaturases ERG3A and ERG3BB then catalyze the introduction of a C-5 double bond in the B ring to produce 5-dehydroepisterol. The C-22 sterol desaturases ERG5A and ERG5B further convert 5-dehydroepisterol into ergosta-5,7,22,24(28)-tetraen-3beta-ol by forming the C-22(23) double bond in the sterol side chain. Finally, ergosta-5,7,22,24(28)-tetraen-3beta-ol is substrate of the C-24(28) sterol reductase ERG4 to produce ergosterol (Probable).
  Evidence for the pathway: curator inference (PMID:22947191)
Member: C-22 sterol desaturase ERG5A, gene ERG5A, UniProt I1RE80, EC 1.14.19.41
  5-dehydroepisterol + NADPH + O2 + H(+) => ergosta-5,7,22,24(28)-tetraen-3beta-ol + NADP(+) + 2 H2O [RHEA:33467] PMID:23442154
  Cofactors: heme
  Location: Endoplasmic reticulum membrane; Single-pass membrane protein
  Function: C-22 sterol desaturase; part of the third module of ergosterol biosynthesis pathway that includes the late steps of the pathway (By similarity). ERG5A and ERG5B convert 5-dehydroepisterol into ergosta-5,7,22,24(28)-tetraen-3beta-ol by forming the C-22(23) double bond in the sterol side chain (By similarity). The third module or late pathway involves the ergosterol synthesis itself through consecutive reactions that mainly occur in the endoplasmic reticulum (ER) membrane. Firstly, the squalene synthase ERG9 catalyzes the condensation of 2 farnesyl pyrophosphate moieties to form squalene, which is the precursor of all steroids. Squalene synthase is crucial for balancing the incorporation of farnesyl diphosphate (FPP) into sterol and nonsterol isoprene synthesis. Secondly, squalene is converted into lanosterol by the consecutive action of the squalene epoxidase ERG1 and the lanosterol synthase ERG7. Then, the delta(24)-sterol C-methyltransferase ERG6 methylates lanosterol at C-24 to produce eburicol. Eburicol is the substrate of the sterol 14-alpha demethylase encoded by CYP51A, CYP51B and CYP51C, to yield 4,4,24-trimethyl ergosta-8,14,24(28)-trienol. CYP51B encodes the enzyme primarily responsible for sterol 14-alpha-demethylation, and plays an essential role in ascospore formation. CYP51A encodes an additional sterol 14-alpha-demethylase, induced on ergosterol depletion and responsible for the intrinsic variation in azole sensitivity. The third CYP51 isoform, CYP51C, does not encode a sterol 14-alpha-demethylase, but is required for full virulence on host wheat ears. The C-14 reductase ERG24 then reduces the C14=C15 double bond which leads to 4,4-dimethylfecosterol. A sequence of further demethylations at C-4, involving the C-4 demethylation complex containing the C-4 methylsterol oxidases ERG25, the sterol-4-alpha-carboxylate 3-dehydrogenase ERG26 and the 3-keto-steroid reductase ERG27, leads to the production of fecosterol via 4-methylfecosterol. ERG28 has a role as a scaffold to help anchor ERG25, ERG26 and ERG27 to the endoplasmic reticulum. The C-8 sterol isomerase ERG2 then catalyzes the reaction which results in unsaturation at C-7 in the B ring of sterols and thus converts fecosterol to episterol. The sterol-C5-desaturases ERG3A and ERG3BB then catalyze the introduction of a C-5 double bond in the B ring to produce 5-dehydroepisterol. The C-22 sterol desaturases ERG5A and ERG5B further convert 5-dehydroepisterol into ergosta-5,7,22,24(28)-tetraen-3beta-ol by forming the C-22(23) double bond in the sterol side chain. Finally, ergosta-5,7,22,24(28)-tetraen-3beta-ol is substrate of the C-24(28) sterol reductase ERG4 to produce ergosterol (Probable).
  Evidence for the pathway: curator inference (PMID:23442154)
Member: C-22 sterol desaturase ERG5B, gene ERG5B, UniProt A0A098DJ84, EC 1.14.19.41
  5-dehydroepisterol + NADPH + O2 + H(+) => ergosta-5,7,22,24(28)-tetraen-3beta-ol + NADP(+) + 2 H2O [RHEA:33467] PMID:23442154
  Cofactors: heme
  Location: Endoplasmic reticulum membrane; Single-pass membrane protein
  Function: C-22 sterol desaturase; part of the third module of ergosterol biosynthesis pathway that includes the late steps of the pathway (By similarity). ERG5A and ERG5B convert 5-dehydroepisterol into ergosta-5,7,22,24(28)-tetraen-3beta-ol by forming the C-22(23) double bond in the sterol side chain (By similarity). The third module or late pathway involves the ergosterol synthesis itself through consecutive reactions that mainly occur in the endoplasmic reticulum (ER) membrane. Firstly, the squalene synthase ERG9 catalyzes the condensation of 2 farnesyl pyrophosphate moieties to form squalene, which is the precursor of all steroids. Squalene synthase is crucial for balancing the incorporation of farnesyl diphosphate (FPP) into sterol and nonsterol isoprene synthesis. Secondly, squalene is converted into lanosterol by the consecutive action of the squalene epoxidase ERG1 and the lanosterol synthase ERG7. Then, the delta(24)-sterol C-methyltransferase ERG6 methylates lanosterol at C-24 to produce eburicol. Eburicol is the substrate of the sterol 14-alpha demethylase encoded by CYP51A, CYP51B and CYP51C, to yield 4,4,24-trimethyl ergosta-8,14,24(28)-trienol. CYP51B encodes the enzyme primarily responsible for sterol 14-alpha-demethylation, and plays an essential role in ascospore formation. CYP51A encodes an additional sterol 14-alpha-demethylase, induced on ergosterol depletion and responsible for the intrinsic variation in azole sensitivity. The third CYP51 isoform, CYP51C, does not encode a sterol 14-alpha-demethylase, but is required for full virulence on host wheat ears. The C-14 reductase ERG24 then reduces the C14=C15 double bond which leads to 4,4-dimethylfecosterol. A sequence of further demethylations at C-4, involving the C-4 demethylation complex containing the C-4 methylsterol oxidases ERG25, the sterol-4-alpha-carboxylate 3-dehydrogenase ERG26 and the 3-keto-steroid reductase ERG27, leads to the production of fecosterol via 4-methylfecosterol. ERG28 has a role as a scaffold to help anchor ERG25, ERG26 and ERG27 to the endoplasmic reticulum. The C-8 sterol isomerase ERG2 then catalyzes the reaction which results in unsaturation at C-7 in the B ring of sterols and thus converts fecosterol to episterol. The sterol-C5-desaturases ERG3A and ERG3BB then catalyze the introduction of a C-5 double bond in the B ring to produce 5-dehydroepisterol. The C-22 sterol desaturases ERG5A and ERG5B further convert 5-dehydroepisterol into ergosta-5,7,22,24(28)-tetraen-3beta-ol by forming the C-22(23) double bond in the sterol side chain. Finally, ergosta-5,7,22,24(28)-tetraen-3beta-ol is substrate of the C-24(28) sterol reductase ERG4 to produce ergosterol (Probable).
  Evidence for the pathway: curator inference (PMID:23442154)
Member: Sterol 24-C-methyltransferase ERG6B, gene ERG6B, UniProt A0A0E0SMA3, EC 2.1.1.-
  lanosterol + S-adenosyl-L-methionine => eburicol + S-adenosyl-L-homocysteine + H(+) [RHEA:52652]
  Function: Sterol 24-C-methyltransferase; part of the third module of ergosterol biosynthesis pathway that includes the late steps of the pathway (By similarity). ERG6A and ERG6B methylate lanosterol at C-24 to produce eburicol (By similarity). The third module or late pathway involves the ergosterol synthesis itself through consecutive reactions that mainly occur in the endoplasmic reticulum (ER) membrane. Firstly, the squalene synthase ERG9 catalyzes the condensation of 2 farnesyl pyrophosphate moieties to form squalene, which is the precursor of all steroids. Squalene synthase is crucial for balancing the incorporation of farnesyl diphosphate (FPP) into sterol and nonsterol isoprene synthesis. Secondly, squalene is converted into lanosterol by the consecutive action of the squalene epoxidase ERG1 and the lanosterol synthase ERG7. Then, the delta(24)-sterol C-methyltransferase ERG6 methylates lanosterol at C-24 to produce eburicol. Eburicol is the substrate of the sterol 14-alpha demethylase encoded by CYP51A, CYP51B and CYP51C, to yield 4,4,24-trimethyl ergosta-8,14,24(28)-trienol. CYP51B encodes the enzyme primarily responsible for sterol 14-alpha-demethylation, and plays an essential role in ascospore formation. CYP51A encodes an additional sterol 14-alpha-demethylase, induced on ergosterol depletion and responsible for the intrinsic variation in azole sensitivity. The third CYP51 isoform, CYP51C, does not encode a sterol 14-alpha-demethylase, but is required for full virulence on host wheat ears. The C-14 reductase ERG24 then reduces the C14=C15 double bond which leads to 4,4-dimethylfecosterol. A sequence of further demethylations at C-4, involving the C-4 demethylation complex containing the C-4 methylsterol oxidases ERG25, the sterol-4-alpha-carboxylate 3-dehydrogenase ERG26 and the 3-keto-steroid reductase ERG27, leads to the production of fecosterol via 4-methylfecosterol. ERG28 has a role as a scaffold to help anchor ERG25, ERG26 and ERG27 to the endoplasmic reticulum. The C-8 sterol isomerase ERG2 then catalyzes the reaction which results in unsaturation at C-7 in the B ring of sterols and thus converts fecosterol to episterol. The sterol-C5-desaturases ERG3A and ERG3BB then catalyze the introduction of a C-5 double bond in the B ring to produce 5-dehydroepisterol. The C-22 sterol desaturases ERG5A and ERG5B further convert 5-dehydroepisterol into ergosta-5,7,22,24(28)-tetraen-3beta-ol by forming the C-22(23) double bond in the sterol side chain. Finally, ergosta-5,7,22,24(28)-tetraen-3beta-ol is substrate of the C-24(28) sterol reductase ERG4 to produce ergosterol (Probable).
  Evidence for the pathway: curator inference (PMID:23442154)
Member: Lanosterol synthase ERG7, gene ERG7, UniProt A0A0E0SP71, EC 5.4.99.7
  (S)-2,3-epoxysqualene => lanosterol [RHEA:14621]
  Location: Lipid droplet. Endoplasmic reticulum membrane; Peripheral membrane protein
  Function: Lanosterol synthase; part of the third module of ergosterol biosynthesis pathway that includes the late steps of the pathway (By similarity). ERG7 catalyzes the cyclization of (S)-2,3 oxidosqualene to lanosterol, a reaction that forms the sterol core (By similarity). The third module or late pathway involves the ergosterol synthesis itself through consecutive reactions that mainly occur in the endoplasmic reticulum (ER) membrane. Firstly, the squalene synthase ERG9 catalyzes the condensation of 2 farnesyl pyrophosphate moieties to form squalene, which is the precursor of all steroids. Squalene synthase is crucial for balancing the incorporation of farnesyl diphosphate (FPP) into sterol and nonsterol isoprene synthesis. Secondly, squalene is converted into lanosterol by the consecutive action of the squalene epoxidase ERG1 and the lanosterol synthase ERG7. Then, the delta(24)-sterol C-methyltransferase ERG6 methylates lanosterol at C-24 to produce eburicol. Eburicol is the substrate of the sterol 14-alpha demethylase encoded by CYP51A, CYP51B and CYP51C, to yield 4,4,24-trimethyl ergosta-8,14,24(28)-trienol. CYP51B encodes the enzyme primarily responsible for sterol 14-alpha-demethylation, and plays an essential role in ascospore formation. CYP51A encodes an additional sterol 14-alpha-demethylase, induced on ergosterol depletion and responsible for the intrinsic variation in azole sensitivity. The third CYP51 isoform, CYP51C, does not encode a sterol 14-alpha-demethylase, but is required for full virulence on host wheat ears. The C-14 reductase ERG24 then reduces the C14=C15 double bond which leads to 4,4-dimethylfecosterol. A sequence of further demethylations at C-4, involving the C-4 demethylation complex containing the C-4 methylsterol oxidases ERG25, the sterol-4-alpha-carboxylate 3-dehydrogenase ERG26 and the 3-keto-steroid reductase ERG27, leads to the production of fecosterol via 4-methylfecosterol. ERG28 has a role as a scaffold to help anchor ERG25, ERG26 and ERG27 to the endoplasmic reticulum. The C-8 sterol isomerase ERG2 then catalyzes the reaction which results in unsaturation at C-7 in the B ring of sterols and thus converts fecosterol to episterol. The sterol-C5-desaturases ERG3A and ERG3BB then catalyze the introduction of a C-5 double bond in the B ring to produce 5-dehydroepisterol. The C-22 sterol desaturases ERG5A and ERG5B further convert 5-dehydroepisterol into ergosta-5,7,22,24(28)-tetraen-3beta-ol by forming the C-22(23) double bond in the sterol side chain. Finally, ergosta-5,7,22,24(28)-tetraen-3beta-ol is substrate of the C-24(28) sterol reductase ERG4 to produce ergosterol (Probable).
  Evidence for the pathway: curator inference (PMID:23442154)
Member: Squalene synthase ERG9, gene ERG9, UniProt V6RPN0, EC 2.5.1.21
  2 (2E,6E)-farnesyl diphosphate + NADPH + H(+) => squalene + 2 diphosphate + NADP(+) [RHEA:32295]
  2 (2E,6E)-farnesyl diphosphate + NADH + H(+) => squalene + 2 diphosphate + NAD(+) [RHEA:32299]
  Cofactors: Mg(2+)
  Location: Endoplasmic reticulum membrane; Single-pass membrane protein. Microsome
  Function: Squalene synthase; part of the third module of ergosterol biosynthesis pathway that includes the late steps of the pathway (By similarity). ERG9 produces squalene from 2 farnesyl pyrophosphate moieties (By similarity). The third module or late pathway involves the ergosterol synthesis itself through consecutive reactions that mainly occur in the endoplasmic reticulum (ER) membrane. Firstly, the squalene synthase ERG9 catalyzes the condensation of 2 farnesyl pyrophosphate moieties to form squalene, which is the precursor of all steroids. Squalene synthase is crucial for balancing the incorporation of farnesyl diphosphate (FPP) into sterol and nonsterol isoprene synthesis. Secondly, squalene is converted into lanosterol by the consecutive action of the squalene epoxidase ERG1 and the lanosterol synthase ERG7. Then, the delta(24)-sterol C-methyltransferase ERG6 methylates lanosterol at C-24 to produce eburicol. Eburicol is the substrate of the sterol 14-alpha demethylase encoded by CYP51A, CYP51B and CYP51C, to yield 4,4,24-trimethyl ergosta-8,14,24(28)-trienol. CYP51B encodes the enzyme primarily responsible for sterol 14-alpha-demethylation, and plays an essential role in ascospore formation. CYP51A encodes an additional sterol 14-alpha-demethylase, induced on ergosterol depletion and responsible for the intrinsic variation in azole sensitivity. The third CYP51 isoform, CYP51C, does not encode a sterol 14-alpha-demethylase, but is required for full virulence on host wheat ears. The C-14 reductase ERG24 then reduces the C14=C15 double bond which leads to 4,4-dimethylfecosterol. A sequence of further demethylations at C-4, involving the C-4 demethylation complex containing the C-4 methylsterol oxidases ERG25, the sterol-4-alpha-carboxylate 3-dehydrogenase ERG26 and the 3-keto-steroid reductase ERG27, leads to the production of fecosterol via 4-methylfecosterol. ERG28 has a role as a scaffold to help anchor ERG25, ERG26 and ERG27 to the endoplasmic reticulum. The C-8 sterol isomerase ERG2 then catalyzes the reaction which results in unsaturation at C-7 in the B ring of sterols and thus converts fecosterol to episterol. The sterol-C5-desaturases ERG3A and ERG3BB then catalyze the introduction of a C-5 double bond in the B ring to produce 5-dehydroepisterol. The C-22 sterol desaturases ERG5A and ERG5B further convert 5-dehydroepisterol into ergosta-5,7,22,24(28)-tetraen-3beta-ol by forming the C-22(23) double bond in the sterol side chain. Finally, ergosta-5,7,22,24(28)-tetraen-3beta-ol is substrate of the C-24(28) sterol reductase ERG4 to produce ergosterol (Probable).
  Evidence for the pathway: curator inference (PMID:23442154)
Member: Sterol 24-C-methyltransferase ERG6A, gene FG02783.1, UniProt I1RGC4, EC 2.1.1.-
  lanosterol + S-adenosyl-L-methionine => eburicol + S-adenosyl-L-homocysteine + H(+) [RHEA:52652]
  Function: Sterol 24-C-methyltransferase; part of the third module of ergosterol biosynthesis pathway that includes the late steps of the pathway (By similarity). ERG6A and ERG6B methylate lanosterol at C-24 to produce eburicol (By similarity). The third module or late pathway involves the ergosterol synthesis itself through consecutive reactions that mainly occur in the endoplasmic reticulum (ER) membrane. Firstly, the squalene synthase ERG9 catalyzes the condensation of 2 farnesyl pyrophosphate moieties to form squalene, which is the precursor of all steroids. Squalene synthase is crucial for balancing the incorporation of farnesyl diphosphate (FPP) into sterol and nonsterol isoprene synthesis. Secondly, squalene is converted into lanosterol by the consecutive action of the squalene epoxidase ERG1 and the lanosterol synthase ERG7. Then, the delta(24)-sterol C-methyltransferase ERG6 methylates lanosterol at C-24 to produce eburicol. Eburicol is the substrate of the sterol 14-alpha demethylase encoded by CYP51A, CYP51B and CYP51C, to yield 4,4,24-trimethyl ergosta-8,14,24(28)-trienol. CYP51B encodes the enzyme primarily responsible for sterol 14-alpha-demethylation, and plays an essential role in ascospore formation. CYP51A encodes an additional sterol 14-alpha-demethylase, induced on ergosterol depletion and responsible for the intrinsic variation in azole sensitivity. The third CYP51 isoform, CYP51C, does not encode a sterol 14-alpha-demethylase, but is required for full virulence on host wheat ears. The C-14 reductase ERG24 then reduces the C14=C15 double bond which leads to 4,4-dimethylfecosterol. A sequence of further demethylations at C-4, involving the C-4 demethylation complex containing the C-4 methylsterol oxidases ERG25, the sterol-4-alpha-carboxylate 3-dehydrogenase ERG26 and the 3-keto-steroid reductase ERG27, leads to the production of fecosterol via 4-methylfecosterol. ERG28 has a role as a scaffold to help anchor ERG25, ERG26 and ERG27 to the endoplasmic reticulum. The C-8 sterol isomerase ERG2 then catalyzes the reaction which results in unsaturation at C-7 in the B ring of sterols and thus converts fecosterol to episterol. The sterol-C5-desaturases ERG3A and ERG3BB then catalyze the introduction of a C-5 double bond in the B ring to produce 5-dehydroepisterol. The C-22 sterol desaturases ERG5A and ERG5B further convert 5-dehydroepisterol into ergosta-5,7,22,24(28)-tetraen-3beta-ol by forming the C-22(23) double bond in the sterol side chain. Finally, ergosta-5,7,22,24(28)-tetraen-3beta-ol is substrate of the C-24(28) sterol reductase ERG4 to produce ergosterol (Probable).
  Evidence for the pathway: curator inference (PMID:23442154)
